Curated chemical-gene interactions, Comparative Toxicogenomics Database
Organism: Ovis aries

Interactions in context:
- the compound inhibits the reaction [Testosterone results in increased expression of AGRP protein] (PMID 21418339)
- the compound inhibits the reaction [Testosterone results in decreased expression of CYP11A1 mRNA] (PMID 22009729)
- [Testosterone co-treated with the compound] results in increased expression of CYP19 mRNA (PMID 22009729)
- [Testosterone co-treated with the compound] results in increased expression of MIR101A mRNA (PMID 22009729)
- [Testosterone co-treated with the compound] results in increased expression of MIR105 mRNA (PMID 22009729)
- [Testosterone co-treated with the compound] results in increased expression of MIR1181 mRNA (PMID 22009729)
- [Testosterone co-treated with the compound] results in decreased expression of MIR1202 mRNA (PMID 22009729)
- [Testosterone co-treated with the compound] results in decreased expression of MIR1230 mRNA (PMID 22009729)
- [Testosterone co-treated with the compound] results in decreased expression of MIR1235 mRNA (PMID 22009729)
- [Testosterone co-treated with the compound] results in decreased expression of MIR133A1 mRNA (PMID 22009729)
- [Testosterone co-treated with the compound] results in decreased expression of MIR144 mRNA (PMID 22009729)
- [Testosterone co-treated with the compound] results in decreased expression of MIR182 mRNA (PMID 22009729)
- [Testosterone co-treated with the compound] results in decreased expression of MIR183 mRNA (PMID 22009729)
- [Testosterone co-treated with the compound] results in increased expression of MIR191 mRNA (PMID 22009729)
- the compound inhibits the reaction [Testosterone results in increased expression of MIR206 mRNA] (PMID 22009729)
- [Testosterone co-treated with the compound] results in increased expression of MIR20B mRNA (PMID 22009729)
- [Testosterone co-treated with the compound] results in decreased expression of MIR23A mRNA (PMID 22009729)
- [Testosterone co-treated with the compound] results in increased expression of MIR27C mRNA (PMID 22009729)
- [Testosterone co-treated with the compound] results in increased expression of MIR29B mRNA (PMID 22009729)
- [Testosterone co-treated with the compound] results in increased expression of MIR29C mRNA (PMID 22009729)
- [Testosterone co-treated with the compound] results in increased expression of MIR330 mRNA (PMID 22009729)
- [Testosterone co-treated with the compound] results in increased expression of MIR363 mRNA (PMID 22009729)
- [Testosterone co-treated with the compound] results in increased expression of MIR365B mRNA (PMID 22009729)
- [Testosterone co-treated with the compound] results in increased expression of MIR374B mRNA (PMID 22009729)
- [Testosterone co-treated with the compound] results in decreased expression of MIR431 mRNA (PMID 22009729)
- [Testosterone co-treated with the compound] results in decreased expression of MIR450A1 mRNA (PMID 22009729)
- [Testosterone co-treated with the compound] results in increased expression of MIR454 mRNA (PMID 22009729)
- [Testosterone co-treated with the compound] results in increased expression of MIR467D mRNA (PMID 22009729)
- [Testosterone co-treated with the compound] results in decreased expression of MIR471 mRNA (PMID 22009729)
- [Testosterone co-treated with the compound] results in decreased expression of MIR568 mRNA (PMID 22009729)
- [Testosterone co-treated with the compound] results in increased expression of MIR891B mRNA (PMID 22009729)
- [Testosterone co-treated with the compound] results in decreased expression of MIR93 mRNA (PMID 22009729)
- [Testosterone co-treated with the compound] results in increased expression of SRD5A1 mRNA (PMID 22009729)

Compound: Flutamide (MeSH D005485)
